Organism: Aspergillus fumigatus (strain CBS 144.89 / FGSC A1163 / CEA10) (Neosartorya fumigata)

Sub-pathway: L-ornithine and N-acetyl-L-glutamate from L-glutamate and N(2)-acetyl-L-ornithine (cyclic)
Step 1 of 1: Arginine biosynthesis bifunctional protein ArgJ, mitochondrial, gene AFUB_055650, UniProt B0Y3W4, EC 2.3.1.35, 2.3.1.1
  N(2)-acetyl-L-ornithine + L-glutamate = N-acetyl-L-glutamate + L-ornithine [RHEA:15349]
  L-glutamate + acetyl-CoA = N-acetyl-L-glutamate + CoA + H(+) [RHEA:24292]
  Location: Mitochondrion matrix
  Function: Catalyzes two activities which are involved in the cyclic version of arginine biosynthesis: the synthesis of acetylglutamate from glutamate and acetyl-CoA, and of ornithine by transacetylation between acetylornithine and glutamate.
  Evidence for the pathway: by sequence model

Sub-pathway: N(2)-acetyl-L-ornithine from L-glutamate
Step 1 of 4: Arginine biosynthesis bifunctional protein ArgJ, mitochondrial, gene AFUB_055650, UniProt B0Y3W4, EC 2.3.1.35, 2.3.1.1
  N(2)-acetyl-L-ornithine + L-glutamate = N-acetyl-L-glutamate + L-ornithine [RHEA:15349]
  L-glutamate + acetyl-CoA = N-acetyl-L-glutamate + CoA + H(+) [RHEA:24292]
  Location: Mitochondrion matrix
  Function: Catalyzes two activities which are involved in the cyclic version of arginine biosynthesis: the synthesis of acetylglutamate from glutamate and acetyl-CoA, and of ornithine by transacetylation between acetylornithine and glutamate.
  Evidence for the pathway: by sequence model
Step 1 of 4: Amino-acid acetyltransferase, mitochondrial, gene arg2, UniProt B0XSH8, EC 2.3.1.1
  L-glutamate + acetyl-CoA = N-acetyl-L-glutamate + CoA + H(+) [RHEA:24292]
  Location: Mitochondrion
  Function: N-acetylglutamate synthase involved in arginine biosynthesis.

Pathway: L-arginine biosynthesis (amino-acid biosynthesis) in Aspergillus fumigatus (strain CBS 144.89 / FGSC A1163 / CEA10) (Neosartorya fumigata).
